Drug: Zaltoprofen (JP19/INN)
KEGG drug D01547
Also called: CN 100; Peon (TN)

Properties:
Formula: C17H14O3S
Exact mass: 298.0664
Mol weight: 298.36

Efficacy:
Analgesic, Anti-inflammatory, COX-2 inhibitor

Targets:
PTGS2 (COX2)
PTGS1 (COX1)

Pathways of the targets:
Arachidonic acid metabolism (hsa00590)

Class:
Anti-inflammatory
DG01504  Nonsteroidal anti-inflammatory drug (NSAID)
DG01908  Anti-inflammatory drug, propionic acid derivative
DG01922  Selective COX2 inhibitor

Classification:
Therapeutic category of drugs in Japan > 1  Agents affecting nervous system and sensory organs > 11  Agents affecting central nervous system > 114  Antipyretics and analgesics, anti-inflammatory agents > 1149  Others
Drug groups > Anti-inflammatory > DG01504  Nonsteroidal anti-inflammatory drug (NSAID) > DG01908  Anti-inflammatory drug, propionic acid derivative
Drug groups > Anti-inflammatory > DG01504  Nonsteroidal anti-inflammatory drug (NSAID) > DG01922  Selective COX2 inhibitor
Drug classes > Anti-inflammatory > DG01504  Nonsteroidal anti-inflammatory drug (NSAID)
Target-based classification of drugs > Enzymes > Oxidoreductases (EC1) > Prostaglandin synthase > PTGS1 (COX1)
Target-based classification of drugs > Enzymes > Oxidoreductases (EC1) > Prostaglandin synthase > PTGS2 (COX2)
Drugs listed in the Japanese Pharmacopoeia > Chemicals

Comment:
Propionic acid derivative
Therapeutic category: 1149
Product: D01547<JP>

Cross-references:
CAS: 74711-43-6
PubChem: 7848610
ChEBI: 32306
LigandBox: D01547
J-GLOBAL: J22.089B
